Sulbactam
KEGG compound C07770

## Properties
  Formula: C8H11NO5S
  Exact mass: 233.0358
  Mol weight: 233.24

## Comment
  Same as: D08533

## Cross-references
  CAS: 68373-14-8
  PubChem: 9972
  ChEBI: 9321
  PDB-CCD: 0RN[PDBj]
  J-GLOBAL: J19.104C
